L-ascorbate biosynthesis V (euglena, D-galacturonate pathway)

Organisms with evidence: Arabidopsis thaliana, Streptococcus pneumoniae, Aspergillus niger, Trichoderma reesei
Source: MetaCyc
The source copy stores no step order; order and directions below are inferred from shared metabolites.

Reactions in order:
1. UDP-α-D-glucuronate <=> UDP-α-D-galacturonate (EC 5.1.3.6; UDP-GLUCURONATE-4-EPIMERASE-RXN)
   enzyme: UDP-D-glucuronic acid 4-epimerase [Arabidopsis thaliana], encoded by GAE4 (At2g45310); inhibited by potassium chloride, UDP, sodium chloride, UDP-α-D-xylose, UDP-L-arabinose
   enzyme: UDP-glucuronate 4-epimerase [Streptococcus pneumoniae], encoded by gla (P96481); cofactors: NAD+; inhibited by UDP-α-D-xylose, UDP-α-D-galactose, UDP-α-D-glucose, UTP, UDP
2. UDP-α-D-galacturonate => α-D-galacturonate 1-phosphate (RXN-11147)
   enzyme: α-D-galacturonate 1-phosphate synthase, gene not recorded
3. α-D-galacturonate 1-phosphate + H2O => D-galactopyranuronate + phosphate (RXN-11150)
   enzyme: α-D-galacturonate 1-phosphate phosphatase, gene not recorded
4. D-galactopyranuronate <=> aldehydo-D-galacturonate (RXN-14753; spontaneous)
5. aldehydo-D-galacturonate + NADPH + H+ => aldehydo-L-galactonate + NADP+ (EC 1.1.1.365; RXN-11151)
   enzyme: D-galacturonate reductase, gene not recorded
   enzyme: D-galacturonate reductase [Aspergillus niger], encoded by GAAA (A8DRH9)
   enzyme: D-galacturonate reductase [Trichoderma reesei], encoded by GAR1 (Q3ZFI7)
6. aldehydo-L-galactonate + H+ <=> L-galactono-1,4-lactone + H2O (EC 3.1.1.-; RXN-11152)
   enzyme: L-galactono-γ-lactonase, gene not recorded
   enzyme: galactonolactonase, encoded by GNL (A9CPS8); cofactors: Zn2+; activated by hydrogen peroxide; inhibited by N-ethylmaleimide, EDTA
7. L-galactono-1,4-lactone + an oxidized unknown electron carrier => L-ascorbate + a reduced unknown electron carrier + H+ (RXN-11153)
   enzyme: L-galactono-γ-lactone dehydrogenase, gene not recorded; activated by EDTA; inhibited by Cu2+, Zn2+, N-ethylmaleimide, p-chloromercuribenzoate, Fe2+

Genes (5): GAE4, gla, GAAA, GAR1, GNL

Identifier: PWY-6415
Synonyms: L-ascorbic acid biosynthesis V; vitamin c biosynthesis
Pathway class: Ascorbate Biosynthesis
Sub-pathways: UDP-alpha-D-glucuronate biosynthesis (from UDP-glucose); UDP-alpha-D-glucose biosynthesis
Expected taxonomic range: Euglena
Key reactions: L-galactono-1,4-lactone dehydrogenase; galactonolactonase; D-galacturonate reductase
